MNXR100815: Transport of L-Isoleucine into the intestinal cells by ATB0 transporter

Reaction: 2 Na(+) (MNXM27) [side 1] + L-isoleucine (MNXM728337) [side 1] + chloride (MNXM735978) [side 1] = 2 Na(+) (MNXM27) [side 2] + L-isoleucine (MNXM728337) [side 2] + chloride (MNXM735978) [side 2]
Mass and charge balanced. Transport between compartments.
Compounds:
- Na(+) (MNXM27; chebi:29101), Na, charge 1, SMILES [Na+]
- L-isoleucine (MNXM728337; chebi:58045), C6H13NO2, charge 0, SMILES CC[C@H](C)[C@H]([NH3+])C(=O)[O-]
- chloride (MNXM735978; chebi:17996), Cl, charge -1, SMILES [Cl-]

The same reaction in each source database:
- BiGG ILEATB0tc (Transport of L-Isoleucine into the intestinal cells by ATB0 transporter): Chloride [cytosol] + L-Isoleucine [cytosol] + 2 Sodium [cytosol] = Chloride [extracellular] + L-Isoleucine [extracellular] + 2 Sodium [extracellular]
- Rhea 71299: L-isoleucine(out) + chloride(out) + 2 Na(+)(out) = L-isoleucine(in) + chloride(in) + 2 Na(+)(in)
- VMH ILEATB0tc: 2 Sodium [extracellular] + Chloride [extracellular] + L-isoleucine [extracellular] => 2 Sodium [cytosol] + Chloride [cytosol] + L-isoleucine [cytosol]
